Reaction: CO2 + 4-hydroxybenzaldehyde = H(+) + 4-hydroxyphenylglyoxylate
Mass and charge balanced.
Compounds:
- CO2 (MNXM13; chebi:16526), CO2, charge 0, SMILES O=C=O
- 4-hydroxybenzaldehyde (MNXM577; chebi:17597), C7H6O2, charge 0, SMILES O=CC1=CC=C(O)C=C1
- H(+) (MNXM1; mnx:PROTON), H, charge 1, SMILES [H+]
- 4-hydroxyphenylglyoxylate (MNXM2085; chebi:58586), C8H5O4, charge -1, SMILES O=C([O-])C(=O)C1=CC=C(O)C=C1

The same reaction in each source database:
- KEGG: 4-Hydroxyphenylglyoxylate <=> 4-Hydroxybenzaldehyde + CO2
- MetaCyc: H+ + 4-hydroxyphenylglyoxylate => 4-hydroxybenzaldehyde + CO2
- ModelSEED: H+ + 4-Hydroxybenzoylformate = CO2 + p-Hydroxybenzaldehyde

Names: 4-hydroxybenzoylformate carboxy-lyase; Hydroxybenzoylformate decarboxylase; 4-Hydroxybenzoylformate carboxy-lyase; R02672; benzoylformate decarboxylase
EC numbers: 4.1.1.7 (benzoylformate decarboxylase)
Source identifiers: KEGG R02672, MetaCyc HYDROXYBENZOYLFORMATE-DECARBOXYLASE-RXN, ModelSEED rxn01933
MetaNetX MNXR107657
